Lipopolysaccharide biosynthesis in Escherichia coli IAI1
Subsystem of iECIAI1_1343, a genome-scale metabolic model of Escherichia coli IAI1. It holds 1 reaction and 2 genes.
The model file names no subsystems; reactions are grouped by the subsystem or pathway that their identifiers have in BiGG, VMH, KEGG or MetaCyc, so a group may be only a fragment of its pathway.

1. UDP-N-acetylglucosamine 4-epimerase (UAG4Ei_copy2), EC 5.1.3.7, 5.1.3.2
   UDP-N-acetyl-D-glucosamine -> UDP-N-acetyl-D-galactosamine  (cytosol)
   Genes: ECIAI1_2111 or gne
   KEGG R00418; MetaNetX MNXR105027